MNXR201661: reaction in the MetaNetX namespace

Reaction: reduced [NADPH--hemoprotein reductase] (MNXM1090405) + preaspterpenacid acid I (MNXM1377559) + O2 (MNXM735438) = oxidized [NADPH--hemoprotein reductase] (MNXM1090406) + preaspterpenacid acid II (MNXM1377560) + H2O (WATER)
Not balanced or not checked.

The same reaction in each source database:
- Rhea 71999: preaspterpenacid acid I + reduced [NADPH--hemoprotein reductase] + O2 = preaspterpenacid acid II + oxidized [NADPH--hemoprotein reductase] + H2O + H(+)
